Data on one enzyme class from the literature (BRENDA) (part 2 of 4)
Molecular weight in Escherichia coli: 35000 Da (2 * 35000, SDS-PAGE) [Vagelos 1973]; 37000 Da (2 * 37000, gel filtration after 6 M guanidinium chloride treatment) [Vagelos 1973]; 66000 Da (equilibrium centrifugation) [Vagelos 1973]; 34000 Da (2 * 34000, SDS-PAGE) [Prescott 1972]; 67600 Da (gel filtration) [Toomey 1966]; amino acid composition, synthase I and II [Garwin 1980]; 80000 Da (synthase I, sedimentation equilibrium method) [Garwin 1980]; 85000 Da (synthase II, sedimentation equilibrium method) [Garwin 1980]; 66000 Da (synthase I, gel filtration) [D'Agnolo 1975b]; 76000 Da (synthase II, gel filtration) [D'Agnolo 1975b]; amino acid sequence alignment [Choi 2000, Khandekar 2001]; synthase I mutants [McGuire 2001]
pH optimum in Escherichia coli: 7-7.8 [Vagelos 1973, Alberts 1969]; 7 (assay at) [Toomey 1966, Choi 2000]; 5.5-6.1 (synthase II) [D'Agnolo 1975b]; 7.2 (synthase I) [D'Agnolo 1975b]; 6.8 (assay at) [McGuire 2001]; 6.8 (decarboxylation assay at, inactive at pH 4.0-5.0) [von Wettstein-Knowles 2006]
pH range in Escherichia coli: 6.5-8 [Vagelos 1973]; 6.5-8 (sharp drop in activity below pH 6.5 and above pH 8.0) [Alberts 1969]; 5.2-7.6 (synthase II, about half-maximal activity at pH 5.2 and pH 7.6) [D'Agnolo 1975b]; 6.3-8 (synthase I, about half-maximal activity at pH 6.3 and pH 8.0) [D'Agnolo 1975b]
Temperature optimum in Escherichia coli: 30 °C (assay at) [Prescott 1972]; 25 °C (assay at) [Toomey 1966, Alberts 1969]; 27 °C (assay at) [Garwin 1980]; 37 °C (assay at) [Garwin 1980, Alberts 1972, Choi 2000]; 20 °C (assay at) [McGuire 2001]; 22 °C (assay at room temperature) [von Wettstein-Knowles 2006]
Thermal stability in Escherichia coli: 100 °C (inactivation after 1 min) [Prescott 1972]; 43 °C (t1/2 synthase I: 18 min, t1/2 synthase II: 81 min) [D'Agnolo 1975b]
Stability in Escherichia coli: 2-mercaptoethanol stabilizes [Toomey 1966]; EDTA stabilizes [Toomey 1966]; unstable during purification [Toomey 1966]
Storage in Escherichia coli: -20°C, 90% loss of activity within 1 year [Prescott 1972]; -20°C, at least 1 month [Prescott 1972]; -20°C, complete loss of activity in the presence of EDTA and 2-mercaptoethanol [Toomey 1966]; -20°C, several months [Alberts 1969]
Oxidation stability in Escherichia coli: oxidation by formic acid [D'Agnolo 1975a]
Crystal structure in Escherichia coli: structure analysis, three-dimensional model of enzyme complexed with inhibitors thiolactomycin and cerulenin [Price 2001]; comparison of crystal structures of the active sites of Escherichia coli KAS I with human cytosolic acetoacetyl-CoA thiolase and bacterial thiolase, overview [Kursula 2005]; purified recombinant wild-type and mutant enzymes, free or bound to C8 and C12, respectively, X-ray diffraction structure determination and analysis at 1.8-2.4 A resolution [von Wettstein-Knowles 2006]; in complex with Escherichia coli acyl-carrier protein, sitting drop vapor diffusion method, using 0.1 M sodium acetate pH 5.4, 0.2 M ammonium acetate, and 20% (w/v) PEG 4000 [Milligan 2019]
Cloning in Escherichia coli: synthase III, overexpression in Escherichia coli strain JM101, construction of binary expression vectors for transformation of Brassica napus [Verwoert 1995]; synthases I, II, and III, recombinant expression [Price 2001]; expression of synthase I and mutants as His-tagged proteins in Escherichia coli [McGuire 2001]; His-tagged protein expressed in Escherichia coli pLysS [Borgaro 2011]; His-tagged protein expressed in Escherichia coli BL21(DE3) [Lee 2011]; recombinant expression of His-tagged enzyme in Escherichia coli strain BL21(DE3) [Lee 2011]; expressed in Escherichia coli BL21(DE3) cells [Milligan 2019]
Purification in Escherichia coli: partial [Alberts 1969]; synthases I and II [Garwin 1980, D'Agnolo 1975b]; isolation of hexanoyl-enzyme intermediate complex [D'Agnolo 1975a]; recombinant synthases I, i.e. FabA, II, i.e. FabB, and III, i.e.FabH [Price 2001]; recombinant synthase I and mutants as His-tagged protein from E. coli [McGuire 2001]; immobilized metal ion affinity chromatography (Ni2+) [Borgaro 2011]; immobilized metal ion affinity chromatography [Lee 2011]; recombinant His-tagged enzyme in Escherichia coli strain BL21(DE3) [Lee 2011]; Ni-NTA resin column chromatography [Milligan 2019]
Application in Escherichia coli: drug development (the enzyme is a therapeutic target of designing antibiotics) [Lee 2011]; drug development (the enzyme is an attractive target for design of antibioticsis related to the elongation of unsat-urated fatty acids in bacterial fatty acid synthesis) [Sabbagh 2015]
Natural substrates and products in Spinacia oleracea: acyl-[acyl-carrier protein] + malonyl-[acyl-carrier protein] -> 3-oxoacyl-[acyl-carrier protein] + CO2 + [acyl-carrier protein] (part of non-associated fatty acid synthase system of plants and prokaryotes) [Shimakata 1982b]; acyl-[acyl-carrier protein] + malonyl-[acyl-carrier protein] -> 3-oxoacyl-[acyl-carrier protein] + CO2 + [acyl-carrier protein] (involved in biosynthesis of saturated fatty acids) [Shimakata 1982b]
Substrates and products in Spinacia oleracea: acetyl-[acyl-carrier protein] + malonyl-[acyl-carrier protein] -> acetoacyl-[acyl-carrier protein] + CO2 + [acyl-carrier protein] [Shimakata 1983a]; dodecanoyl-[acyl-carrier protein] + malonyl-[acyl-carrier protein] -> 3-oxotetradecanoyl-[acyl-carrier protein] + CO2 + [acyl-carrier protein] [Shimakata 1983a]; hexadecanoyl-[acyl-carrier protein] + malonyl-[acyl-carrier protein] -> 3-oxooctadecanoyl-[acyl-carrier protein] + CO2 + [acyl-carrier protein] (preferred substrate, synthase III) [Shimakata 1983a]; hexanoyl-[acyl-carrier protein] + malonyl-[acyl-carrier protein] -> 3-oxooctanoyl-[acyl-carrier protein] + CO2 + [acyl-carrier protein] [Shimakata 1983a]; saturated acyl-[acyl-carrier protein] + malonyl-[acyl-carrier protein] -> 3-oxoacyl-[acyl-carrier protein] + CO2 + [acyl-carrier protein] [Shimakata 1983a, Siggaard-Andersen 1991]; tetradecanoyl-[acyl-carrier protein] + malonyl-[acyl-carrier protein] -> 3-oxohexadecanoyl-[acyl-carrier protein] + CO2 + [acyl-carrier protein] [Shimakata 1983a, Shimakata 1983b]; decanoyl-[acyl-carrier protein] + malonyl-[acyl-carrier protein] -> dodecanoyl-[acyl-carrier protein] + CO2 + [acyl-carrier protein] [Shimakata 1983b]; hexadecanoyl-[acyl-carrier protein] + malonyl-[acyl-carrier protein] -> 3-oxooctadecanoyl-[acyl-carrier protein] + CO2 + [acyl-carrier protein] (poor substrate) [Shimakata 1983b]; hexadecanoyl-[acyl-carrier protein] + malonyl-[acyl-carrier protein] -> 3-oxooctadecanoyl-[acyl-carrier protein] + CO2 + [acyl-carrier protein] (i.e. palmitoyl-[acyl-carrier-protein]) [Shimakata 1983b, Shimakata 1982b]; hexanoyl-[acyl-carrier protein] + malonyl-[acyl-carrier protein] -> 3-oxooctanoyl-[acyl-carrier protein] + CO2 + [acyl-carrier protein] (best substrate, synthase I) [Shimakata 1983b, Shimakata 1982b]; malonyl-CoA + decanoyl-[acyl carrier protein] -> ? [Shimakata 1983b]; saturated acyl-[acyl-carrier protein] + malonyl-[acyl-carrier protein] -> 3-oxoacyl-[acyl-carrier protein] + CO2 + [acyl-carrier protein] (substrate specificity, overview) [Shimakata 1983b, Shimakata 1982b]; saturated acyl-[acyl-carrier protein] + malonyl-[acyl-carrier protein] -> 3-oxoacyl-[acyl-carrier protein] + CO2 + [acyl-carrier protein] (not octodecanoyl-[acyl-carrier-protein], i.e stearoyl-[acyl-carrier-protein]) [Shimakata 1983b, Shimakata 1982b]; acetyl-[acyl-carrier protein] + malonyl-[acyl-carrier protein] -> acetoacyl-[acyl-carrier protein] + CO2 + [acyl-carrier protein] (synthase I) [Shimakata 1982b]
Substrates and products in Spinacia oleracea: decanoyl-[acyl-carrier protein] + malonyl-[acyl-carrier protein] -> dodecanoyl-[acyl-carrier protein] + CO2 + [acyl-carrier protein] (synthase I) [Shimakata 1982b]; hexadecanoyl-[acyl-carrier protein] + malonyl-[acyl-carrier protein] -> 3-oxooctadecanoyl-[acyl-carrier protein] + CO2 + [acyl-carrier protein] (only synthase II, best substrate) [Shimakata 1982b]; malonyl-CoA + palmitoyl-[acyl-carrier protein] -> ? [Shimakata 1982b]; synthase I is specific for short-chain fatty acid prolongation while synthase II is active in C18 formation from C16 [Shimakata 1982b]; tetradecanoyl-[acyl-carrier protein] + malonyl-[acyl-carrier protein] -> 3-oxohexadecanoyl-[acyl-carrier protein] + CO2 + [acyl-carrier protein] (i.e. myristoyl-[acyl-carrier-protein], only synthase II) [Shimakata 1982b]; acetyl-[acyl-carrier protein] + malonyl-[acyl-carrier protein] <=> acetoacyl-[acyl-carrier protein] + CO2 + [acyl-carrier protein] (synthase III, recombinant enzyme from E. coli is absolutely specific for) [Clough 1992]; saturated acyl-[acyl-carrier protein] + malonyl-[acyl-carrier protein] <=> 3-oxoacyl-[acyl-carrier protein] + CO2 + [acyl-carrier protein] [Clough 1992]
Inhibitors (-) in Spinacia oleracea: arsenite [Shimakata 1983a]; arsenite (weak at 1 mM) [Shimakata 1983b]; cerulenin (antibiotic, protection by hexanoyl-[acyl-carrier-protein], decanoyl-[acyl-carrier-protein], and tetradecanoyl-[acyl-carrier-protein]) [Shimakata 1983b]; N-ethylmaleimide (5 mM) [Shimakata 1983b, Shimakata 1982b]; p-chloromercuribenzoate (complete inhibition at 1 mM) [Shimakata 1983b, Shimakata 1982b]; arsenite (synthase II and I) [Shimakata 1982b]; cerulenin [Shimakata 1982b]; arsenite (synthase III) [Clough 1992]; N-ethylmaleimide [Clough 1992]
KM in Spinacia oleracea: 0.004 mM for malonyl-CoA (in presence of [acyl-carrier-protein]) [Shimakata 1983b]; 0.0075 mM for hexanoyl-[acyl-carrier protein] [Shimakata 1983b]; 0.0091 mM for tetradecanoyl-[acyl-carrier protein] [Shimakata 1983b]; 0.016 mM for malonyl-CoA (without [acyl-carrier-protein]) [Shimakata 1983b]; 0.0036 mM for palmitoyl-[acyl-carrier protein] (synthase II) [Shimakata 1982b]; 0.0055 mM for malonyl-CoA [Shimakata 1982b]; 0.0133 mM for decanoyl-[acyl-carrier protein] (synthase II) [Shimakata 1982b]; 0.0139 mM for tetradecanoyl-[acyl-carrier protein] (synthase II) [Shimakata 1982b]
Specific activity in Spinacia oleracea: 0.0083 µmol/min/mg (purified enzyme) [Shimakata 1983b]; comparison of activity, recombinant and native enzyme [Clough 1992]; 7 µmol/min/mg (purified native enzyme) [Clough 1992]
Localisation in Spinacia oleracea: chloroplast (stroma) [Siggaard-Andersen 1991]
Source tissue in Spinacia oleracea: leaf [Shimakata 1983a, Shimakata 1983b, Shimakata 1982b, Siggaard-Andersen 1991, Clough 1992]; seed (germinating) [Shimakata 1983a]
Subunits in Spinacia oleracea: dimer (2 * 46000, SDS-PAGE) [Siggaard-Andersen 1991]; dimer (2 * 40500, synthase III, SDS-PAGE) [Clough 1992]
Molecular weight in Spinacia oleracea: 56000 Da (synthase I, gel filtration) [Shimakata 1983a, Shimakata 1983b, Shimakata 1982b]; 57500 Da (synthase II, gel filtration) [Shimakata 1983a, Shimakata 1982b]; 46000 Da (2 * 46000, SDS-PAGE) [Siggaard-Andersen 1991]; 90000 Da (gel filtration) [Siggaard-Andersen 1991]; 40500 Da (2 * 40500, synthase III, SDS-PAGE) [Clough 1992]; 63000 Da (synthase III, gel filtration) [Clough 1992]
pH optimum in Spinacia oleracea: 8.1-8.5 [Shimakata 1982b]
pH range in Spinacia oleracea: 6-8.2 [Shimakata 1983b]; 6.8-9.1 [Shimakata 1982b]
Temperature optimum in Spinacia oleracea: 25 °C (assay at) [Shimakata 1983b]; 37 °C (assay at) [Shimakata 1983b]
Stability in Spinacia oleracea: dithiothreitol stabilizes [Clough 1992]; glycerol stabilizes [Clough 1992]; Triton X-100 stabilizes [Clough 1992]
Storage in Spinacia oleracea: -20°C, t1/2: 1 month [Shimakata 1983b]; -70°C, at least 1 month [Shimakata 1982b]; -80°C, several weeks in the presence of 20% v/v glycerol, 0.1% Triton X-100 and dithiothreitol [Clough 1992]
Purification in Spinacia oleracea: synthase I [Shimakata 1983a, Shimakata 1983b]; synthases II [Shimakata 1983a, Shimakata 1982b]; synthase III, native wild-type and recombinant from E. coli E103S [Clough 1992]
Natural substrates and products in Mycobacterium tuberculosis: an acyl-[acyl-carrier protein] + a malonyl-[acyl-carrier protein] -> a 3-oxoacyl-[acyl-carrier protein] + CO2 + an [acyl-carrier protein] [Jayaraman 2019]
Substrates and products in Mycobacterium tuberculosis: decanoyl-[acyl-carrier protein] + malonyl-[acyl-carrier protein] -> dodecanoyl-[acyl-carrier protein] + CO2 + [acyl-carrier protein] [Brown 2005]; dodecanoyl-[acyl-carrier protein] + malonyl-[acyl-carrier protein] -> 3-oxotetradecanoyl-[acyl-carrier protein] + CO2 + [acyl-carrier protein] [Brown 2005]; eicosanoyl-[acyl-carrier protein] + malonyl-[acyl-carrier protein] -> 3-oxodocosanoyl-[acyl-carrier protein] + CO2 + [acyl-carrier protein] [Brown 2005]; hexanoyl-[acyl-carrier protein] + malonyl-[acyl-carrier protein] -> 3-oxooctanoyl-[acyl-carrier protein] + CO2 + [acyl-carrier protein] [Brown 2005]; enzyme is able to use Escherichia coli acyl-carrier protein. Enzyme extends longer, physiologically relevant acyl-CoA primers when paired with its native acyl-carrier protein than with Escherichia coli acyl-carrier protein [Brown 2005]; myristoyl-[acyl-carrier protein] + malonyl-[acyl-carrier protein] -> 3-oxohexadecanoyl-[acyl-carrier protein] + CO2 + [acyl-carrier protein] [Brown 2005]; octadecanoyl-[acyl-carrier protein] + malonyl-[acyl-carrier protein] -> 3-oxoeicosanoyl-[acyl-carrier protein] + CO2 + [acyl-carrier protein] [Brown 2005]; octanoyl-[acyl-carrier protein] + malonyl-[acyl-carrier protein] -> 3-oxodecanoyl-[acyl-carrier protein] + CO2 + [acyl-carrier protein] [Brown 2005]; palmitoyl-[acyl-carrier protein] + malonyl-[acyl-carrier protein] -> 3-oxooctadecanoyl-[acyl-carrier protein] + CO2 + [acyl-carrier protein] [Brown 2005]; malonyl-[acyl-carrier protein] + lauroyl-CoA -> ? + CO2 + [acyl-carrier protein] [Musayev 2005]; malonyl-[acyl-carrier protein] + myristoyl-CoA -> ? + CO2 + [acyl-carrier protein] [Musayev 2005]; malonyl-[acyl-carrier protein] + palmitoyl-CoA -> ? + CO2 + [acyl-carrier protein] [Musayev 2005]; malonyl-ACP + palmitoyl-ACP -> ? [Borgaro 2011]; malonyl-ACP + palmitoyl-CoA -> ? [Borgaro 2011]; malonyl-CoA + palmitoyl-ACP -> ? [Borgaro 2011]; malonyl-phosphopantetheine-14-mer + palmitoyl-ACP -> ? [Borgaro 2011]; malonyl-phosphopantetheine-16-mer + palmitoyl-ACP -> ? [Borgaro 2011]; malonyl-phosphopantetheine-8-mer + palmitoyl-ACP -> ? [Borgaro 2011]
Inhibitors (-) in Mycobacterium tuberculosis: palmitoyl-CoA (substrate inhibition above 0.003 mM) [Borgaro 2011]
KM in Mycobacterium tuberculosis: 0.0023 mM for dodecanoyl-[acyl-carrier protein] (pH 7.0, 37°C) [Brown 2005]; 0.0004 mM for palmitoyl-CoA (acceptor malonyl-ACP, 0.01 mM malonyl-ACP, pH 8.5, 25°C) [Borgaro 2011]; 0.0047 mM for malonyl-phosphopantetheine-8-mer (donor palmitoyl-ACP, 0.012 mM palmitoyl-ACP, pH 8.5, 25°C) [Borgaro 2011]; 0.0051 mM for malonyl-phosphopantetheine-16-mer (donor palmitoyl-ACP, 0.012 mM palmitoyl-ACP, pH 8.5, 25°C) [Borgaro 2011]; 0.0058 mM for malonyl-ACP (donor palmitoyl-ACP, 0.012 mM palmitoyl-ACP, pH 8.5, 25°C) [Borgaro 2011]; 0.0086 mM for malonyl-phosphopantetheine-14-mer (donor palmitoyl-ACP, 0.012 mM palmitoyl-ACP, pH 8.5, 25°C) [Borgaro 2011]; 0.009 mM for malonyl-CoA (donor palmitoyl-ACP, 0.012 mM palmitoyl-ACP, pH 8.5, 25°C) [Borgaro 2011]
kcat in Mycobacterium tuberculosis: 0.08 s-1 for palmitoyl-CoA (acceptor malonyl-ACP, 0.01 mM malonyl-ACP, pH 8.5, 25°C) [Borgaro 2011]; 0.3 s-1 for malonyl-phosphopantetheine-16-mer (donor palmitoyl-ACP, 0.012 mM palmitoyl-ACP, pH 8.5, 25°C) [Borgaro 2011]; 0.35 s-1 for malonyl-CoA (donor palmitoyl-ACP, 0.012 mM palmitoyl-ACP, pH 8.5, 25°C) [Borgaro 2011]; 0.35 s-1 for malonyl-phosphopantetheine-8-mer (donor palmitoyl-ACP, 0.012 mM palmitoyl-ACP, pH 8.5, 25°C) [Borgaro 2011]; 0.38 s-1 for malonyl-phosphopantetheine-14-mer (donor palmitoyl-ACP, 0.012 mM palmitoyl-ACP, pH 8.5, 25°C) [Borgaro 2011]; 0.47 s-1 for malonyl-ACP (donor palmitoyl-ACP, 0.012 mM palmitoyl-ACP, pH 8.5, 25°C) [Borgaro 2011]
kcat/KM in Mycobacterium tuberculosis: 38.3 mM-1 s-1 for malonyl-CoA (donor palmitoyl-ACP, 0.012 mM palmitoyl-ACP, pH 8.5, 25°C) [Borgaro 2011]; 48.3 mM-1 s-1 for malonyl-phosphopantetheine-14-mer (donor palmitoyl-ACP, 0.012 mM palmitoyl-ACP, pH 8.5, 25°C) [Borgaro 2011]; 60 mM-1 s-1 for malonyl-phosphopantetheine-16-mer (donor palmitoyl-ACP, 0.012 mM palmitoyl-ACP, pH 8.5, 25°C) [Borgaro 2011]; 75 mM-1 s-1 for malonyl-phosphopantetheine-8-mer (donor palmitoyl-ACP, 0.012 mM palmitoyl-ACP, pH 8.5, 25°C) [Borgaro 2011]; 86.7 mM-1 s-1 for malonyl-ACP (donor palmitoyl-ACP, 0.012 mM palmitoyl-ACP, pH 8.5, 25°C) [Borgaro 2011]
Specific activity in Mycobacterium tuberculosis: 0.0017 µmol/min/mg (substrate hexanoyl-[acyl-carrier protein], pH 7.0, 37°C) [Brown 2005]; 0.0055 µmol/min/mg (substrate octanoyl-[acyl-carrier protein], pH 7.0, 37°C) [Brown 2005]; 0.0062 µmol/min/mg (substrate decanoyl-[acyl-carrier protein], pH 7.0, 37°C) [Brown 2005]; 0.0072 µmol/min/mg (substrate dodecanoyl-[acyl-carrier protein], pH 7.0, 37°C) [Brown 2005]; 0.009 µmol/min/mg (substrate eicosanoyl-[acyl-carrier-protein], pH 7.0, 37°C) [Brown 2005]; 0.0093 µmol/min/mg (substrate palmitoyl-[acyl-carrier protein], pH 7.0, 37°C) [Brown 2005]; 0.0095 µmol/min/mg (substrate myristoyl-[acyl-carrier protein], pH 7.0, 37°C) [Brown 2005]; 0.0104 µmol/min/mg (substrate octadecanoyl-[acyl-carrier-protein], pH 7.0, 37°C) [Brown 2005]
Variants in Mycobacterium tuberculosis: R161A (69.6% of wild-type activity) [Brown 2005]; R46A (7.3% of wild-type activity) [Brown 2005]; R46A/R161A (0.3% of wild-type activity) [Brown 2005]; T97F (no enzymic activity) [Brown 2005]; W42A (21.5% of wild-type activity) [Brown 2005]; W42A/R161A (0.2% of wild-type activity) [Brown 2005]; C171Q (mimics the acyl enzyme intermediate) [Borgaro 2011]; D66N (the non-active site mutation alters the structural stability of the mutant protein structures) [Jayaraman 2019]; F413L (the non-active site mutation alters the structural stability of the mutant protein structures) [Jayaraman 2019]; G269S (the non-active site mutation alters the structural stability of the mutant protein structures) [Jayaraman 2019]; G312S (the non-active site mutation alters the structural stability of the mutant protein structures) [Jayaraman 2019]
Crystal structure in Mycobacterium tuberculosis: in complex with lauroyl-CoA [Musayev 2005]
Cloning in Mycobacterium tuberculosis: His-tagged proteinsexpressed in Mycobacterium smegmatis mc2155 [Borgaro 2011]
Purification in Mycobacterium tuberculosis: immobilized metal ion affinity chromatography (Ni2+) [Borgaro 2011]
Reaction and mechanism in Homo sapiens: an acyl-[acyl-carrier protein] + a malonyl-[acyl-carrier protein] = a 3-oxoacyl-[acyl-carrier protein] + CO2 + an [acyl-carrier protein] (structure-activity analysis, reaction mechanism) [Christensen 2007]
Natural substrates and products in Homo sapiens: important role in generation of the lipoic acid precursor octanoyl-acyl-carrier protein [Zhang 2005]
Substrates and products in Homo sapiens: acetyl-[acyl-carrier protein] + malonyl-[acyl-carrier protein] -> 3-oxobutanoyl-[acyl-carrier protein] + CO2 + [acyl-carrier protein] [Zhang 2005]; butanoyl-[acyl-carrier protein] + malonyl-[acyl-carrier protein] -> 3-oxohexanoyl-[acyl-carrier protein] + CO2 + [acyl-carrier protein] [Zhang 2005]; decanoyl-[acyl-carrier protein] + malonyl-[acyl-carrier protein] -> dodecanoyl-[acyl-carrier protein] + CO2 + [acyl-carrier protein] [Zhang 2005]; dodecanoyl-[acyl-carrier protein] + malonyl-[acyl-carrier protein] -> 3-oxotetradecanoyl-[acyl-carrier protein] + CO2 + [acyl-carrier protein] [Zhang 2005]; hexanoyl-[acyl-carrier protein] + malonyl-[acyl-carrier protein] -> 3-oxooctanoyl-[acyl-carrier protein] + CO2 + [acyl-carrier protein] [Zhang 2005]; preference for acyl-[acyl-carrier protein] in decreasing order: C12, C10, C6, C8, C4, C2, C14, C16 [Zhang 2005]; myristoyl-[acyl-carrier protein] + malonyl-[acyl-carrier protein] -> 3-oxohexadecanoyl-[acyl-carrier protein] + CO2 + [acyl-carrier protein] [Zhang 2005]; octanoyl-[acyl-carrier protein] + malonyl-[acyl-carrier protein] -> 3-oxodecanoyl-[acyl-carrier protein] + CO2 + [acyl-carrier protein] [Zhang 2005]; palmitoyl-[acyl-carrier protein] + malonyl-[acyl-carrier protein] -> 3-oxooctadecanoyl-[acyl-carrier protein] + CO2 + [acyl-carrier protein] [Zhang 2005]; KAS catalyzes the C2 fatty acid elongation reaction using a Cys-His-His catalytic triad [Christensen 2007]
Inhibitors (-) in Homo sapiens: cerulenin (50% inhibition at 0.2 mM) [Zhang 2005]; cerulenin [Christensen 2007]; inhibitor binding structure determination [Christensen 2007]
KM in Homo sapiens: 0.0018 mM for decanoyl-[acyl-carrier protein] (pH 6.8, 37°C) [Zhang 2005]; 0.0019 mM for hexanoyl-[acyl-carrier protein] (pH 6.8, 37°C) [Zhang 2005]; 0.0039 mM for butanoyl-[acyl-carrier protein] (pH 6.8, 37°C) [Zhang 2005]; 0.0095 mM for dodecanoyl-[acyl-carrier protein] (pH 6.8, 37°C) [Zhang 2005]; 0.0109 mM for octanoyl-[acyl-carrier protein] (pH 6.8, 37°C) [Zhang 2005]; 0.05 mM for acetyl-[acyl-carrier protein] (pH 6.8, 37°C) [Zhang 2005]; 0.0508 mM for myristoyl-[acyl-carrier protein] (pH 6.8, 37°C) [Zhang 2005]
kcat in Homo sapiens: 6 s-1 for myristoyl-[acyl-carrier protein] (pH 6.8, 37°C) [Zhang 2005]; 66 s-1 for octanoyl-[acyl-carrier protein] (pH 6.8, 37°C) [Zhang 2005]; 91.2 s-1 for butanoyl-[acyl-carrier protein] (pH 6.8, 37°C) [Zhang 2005]; 303 s-1 for dodecanoyl-[acyl-carrier protein] (pH 6.8, 37°C) [Zhang 2005]; 353 s-1 for hexanoyl-[acyl-carrier protein] (pH 6.8, 37°C) [Zhang 2005]; 551 s-1 for decanoyl-[acyl-carrier protein] (pH 6.8, 37°C) [Zhang 2005]
Localisation in Homo sapiens: mitochondrion [Zhang 2005]; mitochondrion (beta-ketoacyl [ACP] synthase from the mitochondrial type II fatty acid synthase) [Christensen 2007]
Source tissue in Homo sapiens: brain (low level) [Zhang 2005]; heart (most abundant) [Zhang 2005]; kidney [Zhang 2005]; liver [Zhang 2005]; lung (low level) [Zhang 2005]; placenta (low level) [Zhang 2005]; skeletal muscle (most abundant) [Zhang 2005]; spleen (low level) [Zhang 2005]
Post-translational modification in Homo sapiens: proteolytic modification (mitochondrial targeting sequence of 38 residues) [Zhang 2005]
Subunits in Homo sapiens: x * 45800, SDS-PAGE, recombinant protein without N-terminal targeting sequence, with His-tag [Zhang 2005]; dimer (secondary structure, a dimer with an alpha-beta-alpha-beta-alpha-thiolase fold capped by an alpha-helical region connecting the strands of the N-terminal beta-sheet, crystal structure analysis) [Christensen 2007]
Molecular weight in Homo sapiens: 45800 Da (x * 45800, SDS-PAGE, recombinant protein without N-terminal targeting sequence, with His-tag) [Zhang 2005]
Crystal structure in Homo sapiens: purified recombinant enzyme free or complexed with acyl-CoA, hanging drop vapour diffusion method, 0.002 ml of protein solution, containing 0.087 mg of protein with or without 4 mM hexanoyl-CoA, mixed with 0.002 ml of reservoir solution containing 24% w/v PEG 3350 and 0.2 M NH4Cl, 5-8 days at room temperature, rod-shaped single crystals, X-ray diffraction structure determination and analysis at 1.6 A resolution, structure modeling [Christensen 2007]
Cloning in Homo sapiens: expression of the His-tagged enzyme in Escherichia coli strains XL-1 blue and M15 [Christensen 2007]
Purification in Homo sapiens: recombinant His-tagged enzyme from Escherichia coli strains XL-1 blue and M15 [Christensen 2007]
Application in Homo sapiens: drug development (the enzyme is a target for antibacterial drugs) [Christensen 2007]

Enzyme: EC 2.3.1.41: beta-ketoacyl-[acyl-carrier-protein] synthase I.
Names used in Escherichia coli: in vertebrates, yeast and Mycobacteria beta-ketoacyl synthase activity is a domain of the multifunctional polypeptide chains of fatty acid synthase EC 2.3.1.85 and EC 2.3.1.86 [Vagelos 1973, Prescott 1972]; beta-ketoacyl ACP synthase I [Kursula 2005]; KAS I [Kursula 2005, von Wettstein-Knowles 2006, Lee 2011, Sabbagh 2015]; the enzyme belongs to the superfamily of condensing enzymes which includes thiolases [Kursula 2005]; beta-ketoacyl-ACP synthase I [von Wettstein-Knowles 2006, Borgaro 2011]; Cys-His-His-type beta-ketoacyl-acyl carrier protein synthase [von Wettstein-Knowles 2006]; 3-ketoacyl-ACP synthase [Feng 2009]; FabB [Feng 2009, Borgaro 2011, Milligan 2019]; beta-ketoacyl acyl carrier protein synthase I [Lee 2011, Sabbagh 2015]; beta-ketoacyl-[acyl-carrier-protein] synthase I [Lee 2011]; beta-ketoacyl-ACP-synthase I [Milligan 2019]
Protein in Spinacia oleracea: synthase I and II [Shimakata 1983a, Shimakata 1983b, Shimakata 1982b]; studied in [Siggaard-Andersen 1991]; synthase III [Clough 1992]
Names used in Spinacia oleracea: 3-ketoacyl-ACP synthase [Clough 1992]; KAS [Clough 1992]
Protein in Mycobacterium tuberculosis: studied in [Brown 2005, Musayev 2005, Borgaro 2011]; kasA (P9WQD9) [Jayaraman 2019]
Names used in Mycobacterium tuberculosis: beta-ketoacyl-ACP synthase I [Borgaro 2011]; KasA [Borgaro 2011]; beta-ketoacyl ACP synthase I [Jayaraman 2019]; Kas A [Jayaraman 2019]
Protein in Homo sapiens: expression in Escherichia coli, without N-terminal targeting sequence [Zhang 2005]; OXSM (Q9NWU1) (the human beta-ketoacyl [ACP] synthase from the mitochondrial type II fatty acid synthase) [Christensen 2007]
Names used in Homo sapiens: beta-ketoacyl [ACP] synthase [Christensen 2007]; beta-ketoacyl-ACP synthase [Christensen 2007]; KAS [Christensen 2007]

References:
[Shimakata 1983a] Shimakata, T.; Stumpf, P.K. The purification and function of acetyl coenzyme A:acyl carrier protein transacylase (1983), J. Biol. Chem., 258, 3592-3598.
[Vagelos 1973] Vagelos, R.P. Acyl group transfer (acyl carrier protein) (1973), The Enzymes, 3rd Ed. (Boyer, P. D. , ed. ), 8, 155-199.
[Prescott 1972] Prescott, D.J.; Vagelos, P.R. Acyl carrier protein (1972), Adv. Enzymol. Relat. Areas Mol. Biol., 36, 269-311.
[Toomey 1966] Toomey, R.E.; Wakil, S.J. Studies on the mechanism of fatty acid synthesis. XVI. Preparation and general properties of acyl-malonyl acyl carrier protein-condensing enzyme from Escherichia coli (1966), J. Biol. Chem., 241, 1159-1165.
[Alberts 1969] Alberts, A.W.; Majerus, P.W.; Vagelos, P.R. beta-Ketoacyl acyl carrier protein synthase (1969), Methods Enzymol., 14, 57-60.
[Garwin 1980] Garwin, J.L.; Klages, A.L.; Cronan, J.E. Structural, enzymatic, and genetic studies of beta-ketoacyl-acyl carrier protein synthases I and II of Escherichia coli (1980), J. Biol. Chem., 255, 11949-11956.
[Alberts 1972] Alberts, A.W.; Bell, R.M.; Vagelos, P.R. Acyl carrier protein. XV. Studies of beta-ketoacyl-acyl carrier protein synthetase (1972), J. Biol. Chem., 247, 3190-3198.
[D'Agnolo 1975a] D'Agnolo, G.; Rosenfeld, I.S.; Vagelos, P.R. beta-Ketoacyl-acyl carrier protein synthetase. Characterization of the acyl-enzyme intermediate (1975), J. Biol. Chem., 250, 5283-5288.
[D'Agnolo 1975b] D'Agnolo, G.; Rosenfeld, I.S.; Vagelos, P.R. Multiple forms of beta-ketoacyl-acyl carrier protein synthetase in Escherichia coli (1975), J. Biol. Chem., 250, 5289-5294.
[Shimakata 1983b] Shimakata, T.; Stumpf, P.L. Purification and characterization of beta-ketoacyl-[acyl-carrier-protein] synthetase I from Spinacia oleracea leaves (1983), Arch. Biochem. Biophys., 220, 39-45.
[Shimakata 1982b] Shimakata, T.; Stumpf, P.L. Isolation and function of spinach leaf beta-ketoacyl-[acyl-carrier-protein] synthases (1982), Proc. Natl. Acad. Sci. USA, 79, 5808-5812.
[Siggaard-Andersen 1991] Siggaard-Andersen, M.; Kauppinen, S.; von Wettstein-Knowles, P. Primary structure of a cerulenin-binding beta-ketoacyl-[acyl carrier protein] synthase from barley chloroplasts (1991), Proc. Natl. Acad. Sci. USA, 88, 4114-4118.
[Clough 1992] Clough, R.; Matthis, A.L.; Barnum, S.R.; Jaworski, J.G. Purification and characterization of 3-ketoacyl-acyl carrier protein synthase III from spinach. A condensing enzyme utilizing acetyl-coenzyme A to initiate fatty acid synthesis (1992), J. Biol. Chem., 267, 20992-20998.
[Verwoert 1995] Verwoert, I.I.G.S.; van der Linden, K.H.; Walsh, M.C.; Nijkamp, H.J.J.; Stuitje, A.R. Modification of Brassica napus seed oil by expression of the Escherichia coli fabH gene, encoding 3-ketoacyl-acyl carrier protein synthase III (1995), Plant Mol. Biol., 27, 875-886.
[Choi 2000] Choi, K.H.; Heath, R.J.; Rock, C.O. beta-ketoacyl-acyl carrier protein synthase III (FabH) is a determining factor in branched-chain fatty acid biosynthesis (2000), J. Bacteriol., 182, 365-370.
[Khandekar 2001] Khandekar, S.S.; Gentry, D.R.; Van Aller, G.S.; Warren, P.; Xiang, H.; Silverman, C.; Doyle, M.L.; Chambers, P.A.; Konstantinidis, A.K.; Brandt, M.; Daines, R.A.; Lonsdale, J.T. Identification, substrate specificity, and inhibition of the Streptococcus pneumoniae beta-ketoacyl-acyl carrier protein synthase III (FabH) (2001), J. Biol. Chem., 276, 30024-30030.
[Price 2001] Price, A.C.; Choi, K.H.; Heath, R.J.; Li, Z.; White, S.W.; Rock, C.O. Inhibition of beta-ketoacyl-acyl carrier protein synthases by thiolactomycin and cerulenin. Structure and mechanism (2001), J. Biol. Chem., 276, 6551-6559.
[McGuire 2001] McGuire, K.A.; Siggaard-Andersen, M.; Bangera, M.G.; Olsen, J.G.; von Wettstein-Knowles, P. beta-Ketoacyl-[acyl carrier protein] synthase I of Escherichia coli: aspects of the condensation mechanism revealed by analyses of mutations in the active site pocket (2001), Biochemistry, 40, 9836-9845.
[Zhang 2005] Zhang, L.; Joshi, A.K.; Hofmann, J.; Schweizer, E.; Smith, S. Cloning, expression, and characterization of the human mitochondrial beta-ketoacyl synthase. Complementation of the yeast CEM1 knock-out strain (2005), J. Biol. Chem., 280, 12422-12429.
[Brown 2005] Brown, A.K.; Sridharan, S.; Kremer, L.; Lindenberg, S.; Dover, L.G.; Sacchettini, J.C.; Besra, G.S. Probing the mechanism of the Mycobacterium tuberculosis beta-ketoacyl-ACP synthase III mtFabH: Factors influencing catalysis and substrate specificity (2005), J. Biol. Chem., 280, 32539-32547.
[Musayev 2005] Musayev, F.; Sachdeva, S.; Scarsdale, J.N.; Reynolds, K.A.; Wright, H.T. Crystal structure of a substrate complex of Mycobacterium tuberculosis beta-ketoacyl-acyl carrier protein synthase III (FabH) with lauroyl-coenzyme A (2005), J. Mol. Biol., 346, 1313-1321.
[Kursula 2005] Kursula, P.; Sikkilae, H.; Fukao, T.; Kondo, N.; Wierenga, R.K. High resolution crystal structures of human cytosolic thiolase (CT): A comparison of the active sites of human CT, bacterial thiolase, and bacterial KAS I (2005), J. Mol. Biol., 347, 189-201.
[von Wettstein-Knowles 2006] von Wettstein-Knowles, P.; Olsen, J.G.; McGuire, K.A.; Henriksen, A. Fatty acid synthesis. Role of active site histidines and lysine in Cys-His-His-type beta-ketoacyl-acyl carrier protein synthases (2006), FEBS J., 273, 695-710.
[Christensen 2007] Christensen, C.E.; Kragelund, B.B.; von Wettstein-Knowles, P.; Henriksen, A. Structure of the human beta-ketoacyl [ACP] synthase from the mitochondrial type II fatty acid synthase (2007), Protein Sci., 16, 261-272.
[Feng 2009] Feng, Y.; Cronan, J.E. Escherichia coli unsaturated fatty acid synthesis: complex transcription of the fabA gene and in vivo identification of the essential reaction catalyzed by FabB (2009), J. Biol. Chem., 284, 29526-29535.
[Borgaro 2011] Borgaro, J.; Chang, A.; MacHutta, C.; Zhang, X.; Tonge, P. Substrate recognition by beta-ketoacyl-ACP synthases (2011), Biochemistry, 50, 10678-10686.
[Lee 2011] Lee, J.; Jeong, K.; Lee, J.; Kang, D.; Kim, Y. In silico screening of a novel inhibitor of beta-ketoacyl acyl carrier protein synthase i (2011), Bull. Korean Chem. Soc., 32, 1645-1649.
[Sabbagh 2015] Sabbagh, G.; Berakdar, N. Docking studies of flavonoid compounds as inhibitors of beta-ketoacyl acyl carrier protein synthase I (Kas I) of Escherichia coli (2015), J. Mol. Graph. Model., 61, 214-223.
[Jayaraman 2019] Jayaraman, M.; Rajendra, S.; Ramadas, K. Structural insight into conformational dynamics of non-active site mutations in KasA A Mycobacterium tuberculosis target protein (2019), Gene, 720, 144082 .
[Milligan 2019] Milligan, J.C.; Lee, D.J.; Jackson, D.R.; Schaub, A.J.; Beld, J.; Barajas, J.F.; Hale, J.J.; Luo, R.; Burkart, M.D.; Tsai, S.C. Molecular basis for interactions between an acyl carrier protein and a ketosynthase (2019), Nat. Chem. Biol., 15, 669-671 .